Relations of Homo sapiens KCNA7 in Comparative Toxicogenomics Database, through Pathway Commons
This database curates links between chemicals and genes. Its gene-to-gene pairs are inferred by rule, often only because both genes are linked to the same chemical, so the cited papers may not show a direct effect.

KCNA7 has its expression controlled by PICART1 [PMID 33656867]; TGFB1 [PMID 30165855]; THY1-AS1 [PMID 33656867].
KCNA7 is affected by 17beta-estradiol [PMID 30165855]; 4,4'-sulfonyldiphenol [PMID 31601247]; Arsenic [PMID 24525453]; benzo[a]pyrene [PMID 27901495]; cisplatin [PMID 21791302, 27392435]; hydralazine [PMID 17183730]; panobinostat [PMID 21791302]; triclosan [PMID 30510588]; valproic acid [PMID 17183730].